L-isoleucine biosynthesis in Thermotoga neapolitana (strain ATCC 49049 / DSM 4359 / NBRC 107923 / NS-E)

Class: Amino-acid biosynthesis

Sub-pathway: L-isoleucine from 2-oxobutanoate
Step 2 of 4: Ketol-acid reductoisomerase (NADP(+)), gene ilvC (CTN_0118), UniProt B9KB98, EC 1.1.1.86
  (2R)-2,3-dihydroxy-3-methylbutanoate + NADP(+) = (2S)-2-acetolactate + NADPH + H(+) [RHEA:22068]
  (2R,3R)-2,3-dihydroxy-3-methylpentanoate + NADP(+) = (S)-2-ethyl-2-hydroxy-3-oxobutanoate + NADPH + H(+) [RHEA:13493]
  Cofactors: Mg(2+)
  Function: Involved in the biosynthesis of branched-chain amino acids (BCAA). Catalyzes an alkyl-migration followed by a ketol-acid reduction of (S)-2-acetolactate (S2AL) to yield (R)-2,3-dihydroxy-isovalerate. In the isomerase reaction, S2AL is rearranged via a Mg-dependent methyl migration to produce 3-hydroxy-3-methyl-2-ketobutyrate (HMKB). In the reductase reaction, this 2-ketoacid undergoes a metal-dependent reduction by NADPH to yield (R)-2,3-dihydroxy-isovalerate.
  Evidence for the pathway: by sequence model
